Data on one enzyme class from the literature (BRENDA) (part 2 of 2)
Reaction: UDP-N-acetyl-alpha-D-galactosamine + [protein]-3-O-(beta-D-GlcA-(1->3)-beta-D-Gal-(1->3)-beta-D-Gal-(1->4)-beta-D-Xyl)-L-serine = UDP + [protein]-3-O-(beta-D-GalNAc-(1->4)-beta-D-GlcA-(1->3)-beta-D-Gal-(1->3)-beta-D-Gal-(1->4)-beta-D-Xyl)-L-serine

Takeuchi, K.; Yoshioka, N.; Higa Onaga, S.; Watanabe, Y.; Miyata, S.; Wada, Y.; Kudo, C.; Okada, M.; Ohko, K.; Oda, K.; Sato, T.; Yokoyama, M.; Matsushita, N.; Nakamura, M.; Okano, H.; Sakimura, K.; Kawano, H.; Kitagawa, H.; Igarashi, M. Chondroitin sulphate N-acetylgalactosaminyl-transferase-1 inhibits recovery from neural injury (2013), Nat. Commun., 4, 2740.
Organisms: Mus musculus
Natural substrates and products: UDP-N-acetyl-D-galactosamine + beta-D-glucuronyl-(1->3)-D-galactosyl-proteoglycan -> UDP + N-acetyl-D-galactosaminyl-(1->4)-beta-D-glucuronyl-(1->3)-beta-D-galactosylproteoglycan
Inhibitors (-): heparan sulfate-synthesis enzymes inhibits chondroitin sulfate as extracellular inhibitor of axon growth
Function: malfunction (mice carrying a gene knockout for chondroitin sufate N-acetylgalactosaminyltransferase-1, mutant T1KO, recover more completely from spinal cord injury than wild-type mice and even chondroitinase ABC-treated mice. Synthesis of heparan sulfate, a glycosaminoglycan promoting axonal growth, is also upregulated in TI knockout mice because heparan sulfate-synthesis enzymes are induced in the mutant neurons. Chondroitinase ABC treatment never induces heparan sulfate upregulation. T1KO mice are viable, but they have abnormal bone development and 10% shorter bodies compared to wild-type mice. Reduced chondroitin sulfate levels are associated with reduced scar formation in T1KO mice. Phenotype of enzyme knockout mutant mice, overview); metabolism (chondroitin sulfate N-acetylgalactosaminyl-transferase-1 is a key enzyme in chondroitin sulfate biosynthesis)
Source tissue: cartilage; spinal cord
Variants: construction of RNAi-mediated gene Csgalnact1 knockout mice, mutant T1KO. T1KO mice are viable, but they have abnormal bone development and 10% shorter bodies compared to wild-type mice. Heparan sulfate synthesis increases in injured spinal cords of T1KO mice
Cloning: gene Csgalnact1

Saigoh, K.; Yoshimura, S.; Izumikawa, T.; Miyata, S.; Tabara, Y.; Matsushita, T.; Miki, T.; Miyamoto, K.; Hirano, M.; Kitagawa, H.; Kira, J.I.; Kusunoki, S. Chondroitin sulfate beta-1,4-N-acetylgalactosaminyltransferase-1 (ChGn-1) polymorphism: association with progression of multiple sclerosis (2016), Neurosci. Res., 108, 55-59.
Organisms: Homo sapiens
Natural substrates and products: UDP-N-acetyl-D-galactosamine + beta-D-glucuronyl-(1->3)-D-galactosyl-proteoglycan -> UDP + N-acetyl-D-galactosaminyl-(1->4)-beta-D-glucuronyl-(1->3)-beta-D-galactosylproteoglycan
Function: physiological function (ChGn-1 is a key enzyme for production of chondroitin sulfate proteoglycans The clinical course of multiple sclerosis is influenced by the level of expression of the ChGn-1 gene. Chondroitin sulfate proteoglycans are a constituent of the matrix of the central nervous system (CNS), likely participating as regulatory molecules in the process of demyelination, remyelination, axonaldegeneration and regeneration in the CNS)
Variants: S126L (naturally occuring inactive ChGN1 mutant)
Subunits: x * 70000, about, recombinant His-tagged soluble forms of wild-type ChGn-1 and S126LChGn-1 mutant enzymes, SDS-PAGE
Molecular weight: 70000 Da (x * 70000, about, recombinant His-tagged soluble forms of wild-type ChGn-1 and S126LChGn-1 mutant enzymes, SDS-PAGE)
Temperature optimum: 37 °C (assay at)
Cloning: gene CSGALNACT1, genotyping and polymorphisms, recombinant expression of His-tagged soluble forms of wild-type ChGn-1 and S126LChGn-1 mutant in COS-1 cells, the enzymes are secreted
Purification: recombinant His-tagged soluble forms of wild-type ChGn-1 and S126LChGn-1 mutant from COS-1 cellsby nickel affinity chromatography

Zhang, L.; Ren, X.; Chen, Y.; Gao, Y.; Wang, N.; Lu, Z.; Gao, L.; Qin, L.; Wang, Y.; Gao, H.; Li, K.; Jiang, L.; Cui, H.; Liu, C.; Zhang, Y.; Qi, X.; Wang, X. Chondroitin sulfate N-acetylgalactosaminyltransferase-2 contributes to the replication of infectious bursal disease virus via interaction with the capsid protein VP2 (2015), Viruses, 7, 1474-1491.
Organisms: Gallus gallus
Inhibitors (-): brefeldin A
Function: malfunction (knockdown of CSGalNAcT2 inhibits infectious bursal disease virus replication involving the integrity of the Golgi apparatus); physiological function (chondroitin sulfate N-acetylgalactosaminyltransferase-2 contributes to the replication of infectious bursal disease virus, IBDV, via interaction with capsid protein VP2. Overexpression of CSGalNAcT2 promotes IBDV replication in DF1 cells involving the integrity of the Golgi apparatus)
Expression: up-regulated (CSGalNAcT2 gene expression is upregulated during infectious bursal disease virus, IBDV, infection)
Localisation: Golgi apparatus (confocal microscopy analysis of isozyme localization)
Source tissue: DF-1 cell; fibroblast
Variants: overexpression and siRNA-mediated knockdown of gene CSGalNAcT2 in DF1 cells
Temperature optimum: 37 °C (assay at)
Cloning: gene CSGalNAcT2, cloning from DF-1 cells, overexpression in DF1 cells, semiquantitative real-time RT-PCR enzyme expression analysis, interaction analysis of enzyme CSGalNAcT2 with IBDV viral capsid protein VP2using the yeast two-hybridization assay

Vodopiutz, J.; Mizumoto, S.; Lausch, E.; Rossi, A.; Unger, S.; Janocha, N.; Costantini, R.; Seidl, R.; Greber-Platzer, S.; Yamada, S.; Mueller, T.; Jilma, B.; Ganger, R.; Superti-Furga, A.; Ikegawa, S.; Sugahara, K.; Janecke, A.R. Chondroitin sulfate N-acetylgalactosaminyltransferase-1 (CSGalNAcT-1) deficiency results in a mild skeletal dysplasia and joint laxity (2017), Hum. Mutat., 38, 34-38 .
Organisms: Homo sapiens
Natural substrates and products: UDP-N-acetyl-D-galactosamine + beta-D-glucuronyl-(1->3)-D-galactosyl-proteoglycan -> UDP + N-acetyl-D-galactosaminyl-(1->4)-beta-D-glucuronyl-(1->3)-beta-D-galactosyl-proteoglycan
Function: malfunction (chondroitin sulfate N-acetylgalactosaminyltransferase-1 (CSGalNAcT-1) deficiency results in a mild skeletal dysplasia and joint laxity); metabolism (CSGalNAcT-1 plays a role in chondroitin sulfate and dermatan sulfate synthesis); physiological function (CSGALNACT1 encodes chondroitin sulfate N-acetylgalactosaminyltransferase-1 (CSGalNAcT-1, ChGn-1), which initiates chondroitin sulfate (CS) chain biosynthesis on the so-called GAG-protein linker region tetrasaccharide)
Source tissue: fibroblast
Variants: bi-allelic loss-of-function mutations in CSGALNACT1 produce a skeletal dysplasia reminiscent of the skeletal dysplasia of Csgalnact1-/- mice, and adds to the genetic heterogeneity of Desbuquois dysplasia (DD); P384R (site-directed mutagenesis, almost inactive mutant)
Cloning: gene CSGalNAcT1, recombinant expression of wild-type and mutant FLAG-tagged CSGalNAcT-1 enzymes in COS-7 cells

Ji, X.Y.; Chen, J.H.; Zheng, G.H.; Huang, M.H.; Zhang, L.; Yi, H.; Jin, J.; Jiang, J.D.; Peng, Z.G.; Li, Z.R. Design and synthesis of cajanine analogues against hepatitis C virus through down-regulating host chondroitin sulfate N-acetylgalactosaminyltransferase 1 (2016), J. Med. Chem., 59, 10268-10284 .
Organisms: Homo sapiens
Inhibitors (-): (E)-2-hydroxy-3-isopentyl-4-methoxy-6-styrylbenzoic acid; (E)-2-hydroxy-4-methoxy-3-(3-methylbut-2-enyl)-6-(2-phenylprop-1-enyl)benzoic acid; (E)-2-hydroxy-4-methoxy-3-prenyl-6-(2-(thiophen-2-yl)vinyl)-benzoic acid; (E)-3-(3,7-dimethylocta-2,6-dienyl)-2-hydroxy-4-methoxy-6-phenethylbenzoic acid; (E)-3-c-6-hydroxy-4-methoxy-5-prenyl-2-styrylbenzoic acid; (E)-3-methoxy-4-(3-methylbut-2-enyl)-5-styrylphenol (i.e. longistyline C); (E)-6-(2-chlorostyryl)-2-hydroxy-4-methoxy-3-prenylbenzoic acid; (E)-6-(2-methylstyryl)-2-hydroxy-4-methoxy-3-prenylbenzoic acid; (E)-6-(3-methylstyryl)-2-hydroxy-4-methoxy-3-prenylbenzoic acid; (E)-6-(4-fluorostyryl)-2-hydroxy-4-methoxy-3-prenylbenzoic acid; (E)-6-(4-hydroxystyryl)-2-hydroxy-4-methoxy-3-prenylbenzoic acid; (E)-6-(4-methylstyryl)-2-hydroxy-4-methoxy-3-prenylbenzoic acid; (E)-6-(but-1-enyl)-2-hydroxy-4-methoxy-3-prenylbenzoic acid; (E)-ethyl 2-hydroxy-4-methoxy-3-(3-methylbut-2-enyl)-6-styrylbenzoate; (E)-isopropyl 2-hydroxy-4-methoxy-3-(3-methylbut-2-enyl)-6-styrylbenzoate; (E)-methyl 2-hydroxy-3-isopentyl-4-methoxy-6-styrylbenzoate; (E)-methyl 2-hydroxy-4-methoxy-3-(3-methylbut-2-enyl)-6-(2-phenylprop-1-enyl)benzoate; (E)-methyl 2-hydroxy-4-methoxy-3-prenyl-6-(2-(thiophen-2-yl)-vinyl)benzoate; (E)-methyl 6-(2-chlorostyryl)-2-hydroxy-4-methoxy-3-prenylbenzoate; (E)-methyl 6-(2-methylstyryl)-2-hydroxy-4-methoxy-3-prenylbenzoate; (E)-methyl 6-(3-methylstyryl)-2-hydroxy-4-methoxy-3-prenylbenzoate; (E)-methyl 6-(4-(tert-butyldimethylsilyloxy)styryl)-2-hydroxy-4-methoxy-3-prenylbenzoate; (E)-methyl 6-(4-fluorostyryl)-2-hydroxy-4-methoxy-3-prenylbenzoate; (E)-methyl 6-(4-hydroxystyryl)-2-hydroxy-4-methoxy-3-prenylbenzoate; (E)-methyl 6-(4-methylstyryl)-2-hydroxy-4-methoxy-3-prenylbenzoate; (E)-methyl 6-(but-1-enyl)-2-hydroxy-4-methoxy-3-prenylbenzoate; (E)-methyl 6-styryl-2-hydroxy-4-methoxy-3-prenylbenzoate; (E)-N-cyclopropyl-2-hydroxy-4-methoxy-3-(3-methylbut-2-enyl)-6-styrylbenzamide; (E)-tert-butyl 2-hydroxy-4-methoxy-3-(3-methylbut-2-enyl)-6-styrylbenzoate; 2-hydroxy-3-isopentyl-4-methoxy-6-phenethylbenzoic acid; 2-hydroxy-4-methoxy-3-prenyl-6-((1E,3E)-4-phenylbuta-1,3-dienyl)benzoic acid; 2-hydroxy-4-methoxy-3-prenyl-6-phenethylbenzoic acid; cajanine (cajanine is a stilbenic component isolated from Cajanus cajan, it is identified as a potent hepatitis C virus (HCV) inhibitor by phenotypic screening with EC50 of 0.00317 mM. Cajanine inhibits HCV infection by targeting cellular CSGalNAcT-1 protein destabilizing the protein. Cajanine does not inhibit HCV replication at the replicative steps of HCV life cycle. CSGalNAcT-1 is important to support HCV replication at the early stage. Structure-activity relationships and the mechanism of action, and analysis of cajanine derivatives, EC50 values, overview. Cajanine might inhibit HCV replication at early steps of the viral life cycle via downregulating of cellular CSGalNAcT-1); longistyline A; methyl 2-hydroxy-4-methoxy-3-prenyl-6-((1E,3E)-4-phenylbuta-1,3-dienyl)benzoate; methyl 2-hydroxy-4-methoxy-3-prenyl-6-phenethylbenzoate; 2-hydroxy-4-methoxy-6-[(E)-2-phenylethenyl]benzoic acid is not inhibitory
Function: malfunction (after silencing of endogenous CSGalNAcT-1 with specific siRNA, the intracellular hepatitis C virus (HCV) RNA load is largely reduced, and the HCV core protein is declined as well); physiological function (CSGalNAcT-1 is essential for hepatitis C virus (HCV) replication in human cells)
Expression: down-regulated (cajanine is a stilbenic component isolated from Cajanus cajan, it is identified as a potent hepatitis C virus (HCV) inhibitor by phenotypic screening with EC50 of 0.00317 mM. Cajanine inhibits HCV infection by targeting cellular CSGalNAcT-1 protein destabilizing the protein. Cajanine does not inhibit HCV replication at the replicative steps of HCV life cycle. CSGalNAcT-1 is important to support HCV replication at the early stage. Structure-activity relationships and the mechanism of action, and analysis of cajanine derivatives, overview. Cajanine might inhibit HCV replication at early steps of the viral life cycle via downregulating of cellular CSGalNAcT-1)
Source tissue: Huh-7.5 cell
Application: drug development (the enzyme is an anti-HCV target to combat drug resistance. Cajanine derivatives are a class of anti-HCV agents downregulating the enzyme)

Yoshioka, N.; Miyata, S.; Tamada, A.; Watanabe, Y.; Kawasaki, A.; Kitagawa, H.; Takao, K.; Miyakawa, T.; Takeuchi, K.; Igarashi, M. Abnormalities in perineuronal nets and behavior in mice lacking CSGalNAcT1, a key enzyme in chondroitin sulfate synthesis (2017), Mol. Brain, 10, 47 .
Organisms: Mus musculus
Natural substrates and products: UDP-N-acetyl-D-galactosamine + beta-D-glucuronyl-(1->3)-D-galactosyl-proteoglycan -> UDP + N-acetyl-D-galactosaminyl-(1->4)-beta-D-glucuronyl-(1->3)-beta-D-galactosyl-proteoglycan
Function: malfunction (abnormalities in perineuronal nets and behavior are observed in mice lacking CSGalNAcT1. Loss of this enzyme reduces the amount of chondroitin sulfate (CS) by approximately 50% in various brain regions. The amount of CS in perineuronal nets (PNNs) is also diminished in T1KO compared to wild-type mice, although the amount of a major CS proteoglycan core protein, aggrecan, is not changed. In T1KO, abnormalities in several behavioral tests, including the open-field test, acoustic startle response, and social preference are observed. Phenotype, overview); metabolism (CSGalNAcT1 is a key enzyme in chondroitin sulfate synthesis. Chondroitin sulfate (CS) is an important glycosaminoglycan and is mainly found in the extracellular matrix as CS proteoglycans. In the brain, CS proteoglycans are highly concentrated in perineuronal nets (PNNs), which surround synapses and modulate their functions); physiological function (enzyme CSGalNAcT1 is important for plasticity, probably due to regulation of CS-dependent perineuronal nets (PNNs). It plays an important role in supplying CS for PNN development and brain functions related to several characteristic behaviors)
Localisation: extracellular (extracellular matrix); plasma membrane
Source tissue: brain
Variants: generation of mice that are deficient in the CS synthesizing enzyme, CSGalNAcT1 (T1KO)

Clausen, T.M.; Pereira, M.A.; Al Nakouzi, N.; Oo, H.Z.; Agerbaek, M.O.; Lee, S.; Oerum-Madsen, M.S.; Kristensen, A.R.; El-Naggar, A.; Grandgenett, P.M.; Grem, J.L.; Hollingsworth, M.A.; Holst, P.J.; Theander, T.; Sorensen, P.H.; Daugaard, M.; Salanti, A. Oncofetal chondroitin sulfate glycosaminoglycans are key players in integrin signaling and tumor cell motility (2016), Mol. Cancer Res., 14, 1288-1299 .
Organisms: Homo sapiens, Mus musculus, Mus musculus C57BL/6
Function: malfunction (saturating concentrations of rVAR2 inhibit downstream integrin signaling, which is mimicked by knockdown of the core chondroitin sulfate (CS) synthesis enzymes beta-1,3-glucuronyltransferase 1 (B3GAT1) and chondroitin sulfate N-acetylgalactosaminyltransferase 1 (CSGALNACT1). rVAR2 inhibits cellular migration, invasion, and anchorage independent growth in cancer. rVAR2 interacts with chondroitin sulfate glycosaminoglycan (ofCS)-modified proteoglycans) [Mus musculus]; malfunction (saturating concentrations of rVAR2 inhibit downstream integrin signaling, which is mimicked by knockdown of the core CS synthesis enzymes beta-1,3-glucuronyltransferase 1 (B3GAT1) and chondroitin sulfate N-acetylgalactosaminyltransferase 1 (CSGALNACT1). rVAR2 inhibits cellular migration, invasion, and anchorage independent growth in cancer. rVAR2 interacts with chondroitin sulfate glycosaminoglycan (ofCS)-modified proteoglycans) [Homo sapiens]; physiological function (enzymes beta-1,3-glucuronyltransferase 1 (B3GAT1) and chondroitin sulfate N-acetylgalactosaminyltransferase 1 (CSGALNACT1) are key players in the core chondroitin sulfate (CS) synthesis. Oncofetal chondroitin sulfate glycosaminoglycans (ofCSs) are key players in integrin signaling and tumor cell motility, overview) [Mus musculus]; physiological function (the enzymes beta-1,3-glucuronyltransferase 1 (B3GAT1) and chondroitin sulfate N-acetylgalactosaminyltransferase 1 (CSGALNACT1) are key players in the core chondroitin sulfate (CS) synthesis. Oncofetal chondroitin sulfate glycosaminoglycans (ofCSs) are key players in integrin signaling and tumor cell motility, overview) [Homo sapiens]
Source tissue: carcinoma cell [Homo sapiens, Mus musculus]; pancreatic cancer cell [Homo sapiens]
Variants: saturating concentrations of rVAR2 inhibit downstream integrin signaling, which is mimicked by knockdown of the core chondroitin sulfate (CS) synthesis enzymes beta-1,3-glucuronyltransferase 1 (B3GAT1) and chondroitin sulfate N-acetylgalactosaminyltransferase 1 (CSGALNACT1) via siRNA. The oncofetal chondroitin sulfate glycosaminoglycans (ofCS) modification is highly expressed in both human and murine metastatic lesions in situ and pre-incubation or early intravenous treatment of tumor cells with rVAR2-inhibited seeding and spreading of tumor cells in mice [Homo sapiens]; saturating concentrations of rVAR2 inhibit downstream integrin signaling, which is mimicked by knockdown of the core CS synthesis enzymes beta-1,3-glucuronyltransferase 1 (B3GAT1) and chondroitin sulfate N-acetylgalactosaminyltransferase 1 (CSGALNACT1) via siRNA. The oncofetal chondroitin sulfate glycosaminoglycan chains (ofCS) modification is highly expressed in both human and murine metastatic lesions in situ and pre-incubation or early intravenous treatment of tumor cells with rVAR2-inhibited seeding and spreading of tumor cells in mice [Mus musculus]
Application: drug development (functional link of oncofetal chondroitin sulfate glycosaminoglycan chains (ofCS) modifications with cancer cell motility, chondroitin sulfate synthesis knockdown is a therapeutic cancer target) [Homo sapiens]

Igarashi, M.; Takeuchi, K.; Sugiyama, S. Roles of CSGalNAcT1, a key enzyme in regulation of CS synthesis, in neuronal regeneration and plasticity (2018), Neurochem. Int., 119, 77-83 .
Organisms: Homo sapiens, Mus musculus
Natural substrates and products: UDP-N-acetyl-D-galactosamine + beta-D-glucuronyl-(1->3)-D-galactosyl-proteoglycan -> UDP + N-acetyl-D-galactosaminyl-(1->4)-beta-D-glucuronyl-(1->3)-beta-D-galactosyl-proteoglycan [Homo sapiens, Mus musculus]
Function: malfunction (T1KO mice show microscopic abnormalities in the CNS, but are fertile and viable. They have 10% smaller body sizes than wild-type mice due to abnormal skeletal development) [Mus musculus]; metabolism (the first step (GalNAc transfer) of chondroitin sulfate (CS) backbone synthesis is performed by at least two isoforms, CSGALNACT1 (T1) and CSGALNACT2 (T2), which are expressed in different organs, CS metabolism, roles of CS and perineuronal nets (PNNs) in brain function from the perspective of CS synthesis, overview) [Homo sapiens, Mus musculus]
Expression: up-regulated (T1 is upregulated in reactive astrocytes after spinal cord injury (SCI)) [Mus musculus]
Localisation: cell membrane [Homo sapiens, Mus musculus]
Source tissue: astrocyte [Homo sapiens, Mus musculus]; brain [Homo sapiens, Mus musculus]; central nervous system [Mus musculus]; isozymes CSGALNACT1 (T1) and CSGALNACT2 (T2) are expressed in different organs [Homo sapiens, Mus musculus]

Shimbo, M.; Suzuki, R.; Fuseya, S.; Sato, T.; Kiyohara, K.; Hagiwara, K.; Okada, R.; Wakui, H.; Tsunakawa, Y.; Watanabe, H.; Kimata, K.; Narimatsu, H.; Kudo, T.; Takahashi, S. Postnatal lethality and chondrodysplasia in mice lacking both chondroitin sulfate N-acetylgalactosaminyltransferase-1 and -2 (2017), PLoS ONE, 12, e0190333 .
Organisms: Mus musculus, Mus musculus C57BL/6
Natural substrates and products: UDP-N-acetyl-D-galactosamine + beta-D-glucuronyl-(1->3)-D-galactosyl-proteoglycan -> UDP + N-acetyl-D-galactosaminyl-(1->4)-beta-D-glucuronyl-(1->3)-beta-D-galactosyl-proteoglycan [Mus musculus, Mus musculus C57BL/6]
Substrates and products: UDP-N-acetyl-D-galactosamine + beta-D-glucuronyl-(1->3)-D-galactosyl-proteoglycan -> UDP + N-acetyl-D-galactosaminyl-(1->4)-beta-D-glucuronyl-(1->3)-beta-D-galactosyl-proteoglycan [Mus musculus, Mus musculus C57BL/6]
Function: malfunction impaired chndroitin sulfate (CS) content in cartilage and induction of abnormal endochondral ossification is caused by t1::t2 (CSGALNACT1/CSGALNACT2) double deficiency. DKO mice exhibit postnatal lethality, whereas t2 KO mice show normal size and skeletal development. Col2-DKO mice survive to adulthood and show severe dwarfism. Histological analysis of epiphyseal cartilage from Col2-DKO mice reveals disrupted endochondral ossification, characterized by drastic GAG reduction in the extracellular matrix. DKO cartilage has reduced chondrocyte proliferation and an increased number of apoptotic chondrocytes compared with wild-type cartilage. Conversely, primary chondrocyte cultures from Col2-DKO knee cartilage have the same proliferation rate as wild-type chondrocytes and low GAG expression levels, indicating that the chondrocytes themselves have an intact proliferative ability. Quantitative RT-PCR analysis of E18.5 cartilage shows that the expression levels of Col2a1 and Ptch1 transcripts tend to decrease in DKO compared with those in wild-type mice. Phenotype of t2 null mice, overview [Mus musculus]; malfunction t1 single knockout mice (t1 KO) exhibit slight dwarfism and a reduction in chondroitin sulfate (CS) content in cartilage compared with wild-type mice. Impaired chondroitin sulfate (CS) content in cartilage and induction of abnormal endochondral ossification is caused by t1::t2 (CSGALNACT1/CSGALNACT2) double deficiency. DKO mice exhibit postnatal lethality. Col2-DKO mice survive to adulthood and show severe dwarfism compared with t1 KO mice. Histological analysis of epiphyseal cartilage from Col2-DKO mice reveals disrupted endochondral ossification, characterized by drastic GAG reduction in the extracellular matrix. DKO cartilage has reduced chondrocyte proliferation and an increased number of apoptotic chondrocytes compared with wild-type cartilage. Conversely, primary chondrocyte cultures from Col2-DKO knee cartilage have the same proliferation rate as wild-type chondrocytes and low GAG expression levels, indicating that the chondrocytes themselves have an intact proliferative ability. Quantitative RT-PCR analysis of E18.5 cartilage shows that the expression levels of Col2a1 and Ptch1 transcripts tend to decrease in DKO compared with those in wild-type mice. The CS content in DKO cartilage is decreased compared with that in t1 KO cartilage [Mus musculus]; metabolism six glycosyltransferases are known to coordinately synthesize the backbone structure of chondroitin sulfate (CS). Two glycosyltransferases, Csgalnact1 (t1) and Csgalnact2 (t2), are critical for initiation of CS synthesis in vitro. According to an in vitro enzymatic characterization, among the six CS glycosyltransferases, only t1 and t2 possessed the ability to independently initiate CS synthesis. t1 efficiently transfers GalNAc onto the linkage tetrasaccharide in vitro, which is common to both CS and heparin sulfate/heparin, and t1 initiation activity is stronger than that of t2 [Mus musculus]; quantitative analysis of six CS glycosyltransferase transcripts using real-time RT-PCR [Mus musculus]; physiological function both chondroitin sulfate N-acetylgalactosaminyltransferase 1 (t1) and chondroitin sulfate N-acetylgalactosaminyltransferase 2 (t2) are necessary for chondroitin sulfate (CS) synthesis and normal chondrocyte differentiation but are not sufficient for all CS synthesis in cartilage. CS biosynthesis is initiated by the transfer of GalNAc residues to the linkage region, which consists of tetrasaccharide units of GlcUA-beta1,3-galactose (Gal)-beta1,3-Gal-beta1,4-xylose (Xyl) attached to the serine residues of the core proteins. This triggers CS elongation by alternating addition of GalNAc and GlcUA residues, which is catalyzed by six glycosyltransferases in mammals. Enzyme t1 and t2 are known to function in both initiation and elongation activity. t1 exhibits stronger initiation activity than t2, indicating that t1 has a vital role in CS synthesis initiation [Mus musculus]
Function: physiological function both chondroitin sulfate N-acetylgalactosaminyltransferase 1 (t1) and chondroitin sulfate N-acetylgalactosaminyltransferase 2 (t2) are necessary for chondroitin sulfate (CS) synthesis and normal chondrocyte differentiation but are not sufficient for all CS synthesis in cartilage. CS biosynthesis is initiated by the transfer of GalNAc residues to the linkage region, which consists of tetrasaccharide units of GlcUA-beta1,3-galactose (Gal)-beta1,3-Gal-beta1,4-xylose (Xyl) attached to the serine residues of the core proteins. This triggers CS elongation by alternating addition of GalNAc and GlcUA residues, which is catalyzed by six glycosyltransferases in mammals. t1 and t2 are known to function in both initiation and elongation activity. Enzyme t1 exhibits stronger initiation activity than t2, indicating that t1 has a vital role in CS synthesis initiation [Mus musculus]
Localisation: cell membrane [Mus musculus]
Source tissue: bone quantitative gene expression and in situ hybridization of genes associated with endochondral ossification [Mus musculus]; cartilage knee, quantitative RT-PCR enzyme expression analysis of CSGALNACT1 [Mus musculus]; cartilage knee, quantitative RT-PCR enzyme expression analysis of CSGALNACT2 [Mus musculus]
Variants: generation of single knockout T1 KO mutant and of double knockout mutant Col2-DKO, a chondrocyte-specific t1::t2 KO mutant, quantitative RT-PCR analysis of knee cartilage shows no or slight t1 and t2 gene expression in Col2-DKO mice compared with wild-type mice. t1::t2 double KO mice show severe dwarfism and postnatal lethality, pgenotype, overview [Mus musculus]; generation of single knockout T2 KO mutant and of double knockout mutant Col2-DKO, a chondrocyte-specific t1::t2 KO mutant, quantitative RT-PCR analysis of knee cartilage shows no or slight t1 and t2 gene expression in Col2-DKO mice compared with wild-type mice. t1::t2 double KO mice show severe dwarfism and postnatal lethality, phenotype, overview [Mus musculus]
Cloning: gene CSGALNACT1 or t1, quantitative RT-PCR enzyme expression analysis of CS glycosyltransferases [Mus musculus]; gene CSGALNACT2 or t2, quantitative RT-PCR enzyme expression analysis of CS glycosyltransferases [Mus musculus]

Sakai, D.; Nakai, T.; Hiraishi, S.; Nakamura, Y.; Ando, K.; Naiki, M.; Watanabe, M. Upregulation of glycosaminoglycan synthesis by neurotropin in nucleus pulposus cells via stimulation of chondroitin sulfate N-acetylgalactosaminyltransferase 1 a new approach to attenuation of intervertebral disc degeneration (2018), PLoS ONE, 13, e0202640 .
Organisms: Homo sapiens
Natural substrates and products: UDP-N-acetyl-D-galactosamine + beta-D-glucuronyl-(1->3)-D-galactosyl-proteoglycan -> UDP + N-acetyl-D-galactosaminyl-(1->4)-beta-D-glucuronyl-(1->3)-beta-D-galactosyl-proteoglycan
Function: physiological function (chondroitin sulfate N-acetylgalactosaminyltransferase 1 initiates synthesis of chondroitin sulfate side chains attached to a core protein of aggrecan, which is a predominant disc matrix component)
Expression: induction of gene CSGalNAcT-2 by NTP is much lower compared to CSGalNAcT-1; up-regulated (enzyme expression is induced by Neutropin (NTP). Neurotropin activates the phosphatidylinositol 3-kinase-AKT pathway and AKT stimulation, it stimulate glycosaminoglycan synthesis through upregulation of expression of mRNA for chondroitin sulfate N-acetylgalactosaminyltransferase 1. Gene expression profiling shows over 2fold upregulation of 697 genes in response to Neurotropin treatment. Upregulation of IGF1, ANG1, and CSGALNACT1 expression by NTP. Neurotropin (NTP) is a nonprotein extract from inflamed rabbit skin inoculated with vaccinia virus, it has been widely used in Japan and China as an analgesic drug for treatment of chronic pain, such as LBP, postherpetic neuralgia, neck-shoulder-arm syndrome, hyperesthesia of subacute myelo-optic neuropathy, and fibromyalgia. Addition of NTP to the culture medium of nucleus pulposus cells enhances proteoglycan synthesis to halt progressive intervertebral disc (IVD) degeneration)
Source tissue: nucleus pulposus
Cloning: gene CSGALNACT1, quantitative real-time PCR enzyme expression analysis

Enzyme: EC 2.4.1.174: glucuronylgalactosylproteoglycan 4-beta-N-acetylgalactosaminyltransferase.
Takeuchi 2013, Protein: Csgalnact1 (Q8BJQ9) (gene csgalnact1)
Takeuchi 2013, Names used: chondroitin sulphate N-acetylgalactosaminyl-transferase-1; CS N-acetylgalactosaminyltransferase-1
Saigoh 2016, Protein: CSGALNACT1 (Q8TDX6) (gene csgalnact1)
Saigoh 2016, Names used: chondroitin sulfate beta-1,4-N-acetylgalactosaminyltransferase-1 ChGn-1
Zhang 2015, Protein: CSGALNACT2 (E1C2T4) (gene csgalnact2)
Zhang 2015, Names used: chondroitin sulfate N-acetylgalactosaminyltransferase-2
Vodopiutz 2017, Protein: CSGALNACT1 (Q8TDX6)
Vodopiutz 2017, Names used: ChGn-1; chondroitin sulfate N-acetylgalactosaminyltransferase-1; CSGalNAcT-1; CSGalNAcT1
Ji 2016, Protein: CSGALNACT1 (Q8TDX6)
Ji 2016, Names used: chondroitin sulfate N-acetylgalactosaminyltransferase 1; CSGal-NACT-1; CSGalNAcT1
Yoshioka 2017, Protein: Csgalnact1 (Q8BJQ9)
Yoshioka 2017, Names used: CSGalNAcT1
Clausen 2016, Protein: CSGALNACT1 (Q8TDX6) [Homo sapiens]; Csgalnact1 (Q8BJQ9) [Mus musculus, Mus musculus C57BL/6]
Clausen 2016, Names used: chondroitin sulfate N-acetylgalactosaminyltransferase 1 [Homo sapiens, Mus musculus]; CSGalNAcT1 [Homo sapiens, Mus musculus]
Igarashi 2018, Protein: CSGALNACT2 (Q8N6G5), CSGALNACT1 (Q8TDX6) [Homo sapiens]; Csgalnact1 (Q8BJQ9), Csgalnact2 (Q8C1F4) [Mus musculus]
Igarashi 2018, Names used: CSGalNAcT1 [Homo sapiens, Mus musculus]; CSGALNACT2 [Homo sapiens, Mus musculus]
Shimbo 2017, Protein: Csgalnact1 (Q8BJQ9), Csgalnact2 (Q8C1F4) (Csgalnact1 (Q8BJQ9): gene t1; Csgalnact2 (Q8C1F4): gene t2) [Mus musculus, Mus musculus C57BL/6]
Shimbo 2017, Names used: chondroitin sulfate N-acetylgalactosaminyltransferase 1 [Mus musculus]; chondroitin sulfate N-acetylgalactosaminyltransferase 2 [Mus musculus]; CSGalNAcT1 [Mus musculus]; CSGALNACT2 [Mus musculus]
Sakai 2018, Protein: CSGALNACT1 (Q8TDX6)
Sakai 2018, Names used: chondroitin sulfate N-acetylgalactosaminyltransferase 1; CSGalNAcT-1; CSGalNAcT1